Batefenterol succinate (USAN)
KEGG drug D10546

[Properties]
Formula: C40H42ClN5O7. C4H6O4
Exact mass: 857.3039
Mol weight: 858.3318

[Efficacy]
Bronchodilator, beta2-Adrenergic receptor agonist, Muscarinic acetylcholine receptor antagonist

[Targets]
CHRM
ADRB2

[Pathways of the targets]
Calcium signaling pathway (hsa04020)
cAMP signaling pathway (hsa04024)
Neuroactive ligand-receptor interaction (hsa04080)

[Classification]
Target-based classification of drugs > G Protein-coupled receptors > Rhodopsin family > Acetylcholine (muscarinic) > CHRM
Target-based classification of drugs > G Protein-coupled receptors > Rhodopsin family > Adrenaline > ADRB2

[Comment]
Treatment of COPD
Chemical structure group: DG01627

[Cross-references]
CAS: 945905-37-3
PubChem: 254741508
ChEMBL: CHEMBL3039512
